Equation: D-erythrose 4-phosphate + NAD(+) + H2O = 4-phospho-D-erythronate + NADH + 2 H(+)
Left side:
- D-erythrose 4-phosphate [D-erythrose 4-phosphate(2−)]: CHEBI:16897; formula C4H7O7P, charge -2; SMILES O=C[C@H](O)[C@H](O)COP(=O)([O-])[O-]
- NAD(+) [NAD(1−)]: CHEBI:57540; formula C21H26N7O14P2, charge -1; SMILES NC(=O)c1ccc[n+]([C@@H]2O[C@H](COP(=O)([O-])OP(=O)([O-])OC[C@H]3O[C@@H](n4cnc5c(N)ncnc54)[C@H](O)[C@@H]3O)[C@@H](O)[C@H]2O)c1
- H2O [water]: CHEBI:15377; formula H2O, charge 0; SMILES O
Right side:
- 4-phospho-D-erythronate [4-O-phosphonato-D-erythronate(3−)]: CHEBI:58766; formula C4H6O8P, charge -3; SMILES O=C([O-])[C@H](O)[C@H](O)COP(=O)([O-])[O-]
- NADH [NADH(2−)]: CHEBI:57945; formula C21H27N7O14P2, charge -2; SMILES NC(=O)C1=CN([C@@H]2O[C@H](COP(=O)([O-])OP(=O)([O-])OC[C@H]3O[C@@H](n4cnc5c(N)ncnc54)[C@H](O)[C@@H]3O)[C@@H](O)[C@H]2O)C=CC1
- 2 x H(+) [hydron]: CHEBI:15378; formula H, charge 1; SMILES [H+]
Reaction SMILES (left to right): [H]C(=O)[C@H](O)[C@H](O)COP(=O)([O-])[O-].NC(=O)C1=CC=C[N+]([C@@H]2O[C@H](COP(=O)([O-])OP(=O)([O-])OC[C@H]3O[C@@H](N4C=NC5=C4N=CN=C5N)[C@H](O)[C@@H]3O)[C@@H](O)[C@H]2O)=C1.[H]O[H]>>O=C([O-])[C@H](O)[C@H](O)COP(=O)([O-])[O-].NC(=O)C1=CN([C@@H]2O[C@H](COP(=O)([O-])OP(=O)([O-])OC[C@H]3O[C@@H](N4C=NC5=C4N=CN=C5N)[C@H](O)[C@@H]3O)[C@@H](O)[C@H]2O)C=CC1.[H+].[H+]
Status: approved, chemically balanced.

Enzymes curated in Swiss-Prot (92 proteins, 92 organisms):
- Escherichia coli (strain K12): epd (P0A9B6; experimental; PMID:7751290)
- Vibrio cholerae serotype O1 (strain ATCC 39541 / Classical Ogawa 395 / O395): epd (A5F9G1; experimental; PMID:8982014)
- Aeromonas hydrophila subsp. hydrophila (strain ATCC 7966 / DSM 30187 / BCRC 13018 / CCUG 14551 / JCM 1027 / KCTC 2358 / NCIMB 9240 / NCTC 8049): epd (A0KGD2; by sequence model)
- Aeromonas salmonicida (strain A449): epd (A4SRF2; by sequence model)
- Aliivibrio fischeri (strain ATCC 700601 / ES114) (Vibrio fischeri): epd (Q5E7R0; by sequence model)
- Aliivibrio fischeri (strain MJ11) (Vibrio fischeri): epd (B5F9T4; by sequence model)
- Aliivibrio salmonicida (strain LFI1238) (Vibrio salmonicida (strain LFI1238)): epd (B6EMW1; by sequence model)
- Alteromonas mediterranea (strain DSM 17117 / CIP 110805 / LMG 28347 / Deep ecotype): epd (B4RWC5; by sequence model)
- Citrobacter koseri (strain ATCC BAA-895 / CDC 4225-83 / SGSC4696): epd (A8APE1; by sequence model)
- Colwellia psychrerythraea (strain 34H / ATCC BAA-681) (Vibrio psychroerythus): epd (Q47XD5; by sequence model)
- Cronobacter sakazakii (strain ATCC BAA-894) (Enterobacter sakazakii): epd (A7MJQ2; by sequence model)
- Edwardsiella ictaluri (strain 93-146): epd (C5BAU7; by sequence model)
- Enterobacter sp. (strain 638): epd (A4WE72; by sequence model)
- Erwinia tasmaniensis (strain DSM 17950 / CFBP 7177 / CIP 109463 / NCPPB 4357 / Et1/99): epd (B2VF24; by sequence model)
- Escherichia coli (strain 55989 / EAEC): epd (B7LFI3; by sequence model)
- Escherichia coli (strain ATCC 8739 / DSM 1576 / NBRC 3972 / NCIMB 8545 / WDCM 00012 / Crooks): epd (B1IT76; by sequence model)
- Escherichia coli (strain K12 / DH10B): epd (B1XEL0; by sequence model)
- Escherichia coli (strain K12 / MC4100 / BW2952): epd (C5A0J7; by sequence model)
- Escherichia coli (strain SE11): epd (B6I761; by sequence model)
- Escherichia coli (strain SMS-3-5 / SECEC): epd (B1LDD2; by sequence model)
- Escherichia coli (strain UTI89 / UPEC): epd (Q1R7A6; by sequence model)
- Escherichia coli O127:H6 (strain E2348/69 / EPEC): epd (B7UHW9; by sequence model)
- Escherichia coli O139:H28 (strain E24377A / ETEC): epd (A7ZR35; by sequence model)
- Escherichia coli O157:H7: epd (P0A9B8; by sequence model)
- Escherichia coli O157:H7 (strain EC4115 / EHEC): epd (B5YQB9; by sequence model)
- Escherichia coli O17:K52:H18 (strain UMN026 / ExPEC): epd (B7N7H3; by sequence model)
- Escherichia coli O1:K1 / APEC: epd (A1AFB1; by sequence model)
- Escherichia coli O45:K1 (strain S88 / ExPEC): epd (B7MMA9; by sequence model)
- Escherichia coli O6:H1 (strain CFT073 / ATCC 700928 / UPEC): epd (P0A9B7; by sequence model)
- Escherichia coli O6:K15:H31 (strain 536 / UPEC): epd (Q0TDS9; by sequence model)
- Escherichia coli O7:K1 (strain IAI39 / ExPEC): epd (B7NHY6; by sequence model)
- Escherichia coli O8 (strain IAI1): epd (B7LYU4; by sequence model)
- Escherichia coli O81 (strain ED1a): epd (B7MZM0; by sequence model)
- Escherichia coli O9:H4 (strain HS): epd (A8A467; by sequence model)
- Escherichia fergusonii (strain ATCC 35469 / DSM 13698 / CCUG 18766 / IAM 14443 / JCM 21226 / LMG 7866 / NBRC 102419 / NCTC 12128 / CDC 0568-73): epd (B7LPD5; by sequence model)
- Idiomarina loihiensis (strain ATCC BAA-735 / DSM 15497 / L2-TR): epd (Q5QVL6; by sequence model)
- Klebsiella pneumoniae subsp. pneumoniae (strain ATCC 700721 / MGH 78578): epd (A6TDT2; by sequence model)
- Klebsiella variicola (strain 342) (Klebsiella pneumoniae): epd (B5XUB7; by sequence model)
- Pectobacterium atrosepticum (strain SCRI 1043 / ATCC BAA-672) (Erwinia carotovora subsp. atroseptica): epd (Q6D086; by sequence model)
- Pectobacterium carotovorum subsp. carotovorum (strain PC1): epd (C6DFH8; by sequence model)
- Photobacterium profundum (strain SS9): epd (Q6LMN0; by sequence model)
- Photorhabdus laumondii subsp. laumondii (strain DSM 15139 / CIP 105565 / TT01) (Photorhabdus luminescens subsp. laumondii): epd (Q7N7Z6; by sequence model)
- Proteus mirabilis (strain HI4320): epd (B4EUH7; by sequence model)
- Pseudoalteromonas atlantica (strain T6c / ATCC BAA-1087): epd (Q15QK3; by sequence model)
- Pseudoalteromonas translucida (strain TAC 125): epd (Q3ILL8; by sequence model)
- Psychromonas ingrahamii (strain DSM 17664 / CCUG 51855 / 37): epd (A1SVN9; by sequence model)
- Salmonella agona (strain SL483): epd (B5F5J5; by sequence model)
- Salmonella arizonae (strain ATCC BAA-731 / CDC346-86 / RSK2980): epd (A9MRF0; by sequence model)
- Salmonella choleraesuis (strain SC-B67): epd (Q57K44; by sequence model)
- Salmonella dublin (strain CT_02021853): epd (B5FUI3; by sequence model)
- Salmonella enteritidis PT4 (strain P125109): epd (B5QXJ7; by sequence model)
- Salmonella gallinarum (strain 287/91 / NCTC 13346): epd (B5RE31; by sequence model)
- Salmonella heidelberg (strain SL476): epd (B4THF4; by sequence model)
- Salmonella newport (strain SL254): epd (B4T5H2; by sequence model)
- Salmonella paratyphi A (strain AKU_12601): epd (B5BFN5; by sequence model)
- Salmonella paratyphi A (strain ATCC 9150 / SARB42): epd (Q5PJI5; by sequence model)
- Salmonella paratyphi B (strain ATCC BAA-1250 / SPB7): epd (A9N3Q6; by sequence model)
- Salmonella paratyphi C (strain RKS4594): epd (C0PY46; by sequence model)
- Salmonella schwarzengrund (strain CVM19633): epd (B4TV39; by sequence model)
- Salmonella typhi: epd (Q8XGA4; by sequence model)
- Salmonella typhimurium (strain LT2 / SGSC1412 / ATCC 700720): epd (Q7CPU5; by sequence model)
- Shewanella amazonensis (strain ATCC BAA-1098 / SB2B): epd (A1S9A4; by sequence model)
- Shewanella baltica (strain OS223): epd (B8E5U5; by sequence model)
- Shewanella denitrificans (strain OS217 / ATCC BAA-1090 / DSM 15013): epd (Q12QA4; by sequence model)
- Shewanella frigidimarina (strain NCIMB 400): epd (Q087Q7; by sequence model)
- Shewanella halifaxensis (strain HAW-EB4): epd (B0TUC0; by sequence model)
- Shewanella loihica (strain ATCC BAA-1088 / PV-4): epd (A3QAX7; by sequence model)
- Shewanella oneidensis (strain ATCC 700550 / JCM 31522 / CIP 106686 / LMG 19005 / NCIMB 14063 / MR-1): epd (Q8EIB2; by sequence model)
- Shewanella pealeana (strain ATCC 700345 / ANG-SQ1): epd (A8H0M9; by sequence model)
- Shewanella piezotolerans (strain WP3 / JCM 13877): epd (B8CU41; by sequence model)
- Shewanella putrefaciens (strain CN-32 / ATCC BAA-453): epd (A4Y3R9; by sequence model)
- Shewanella sp. (strain ANA-3): epd (A0L0K7; by sequence model)
- Shewanella sp. (strain MR-4): epd (Q0HM63; by sequence model)
- Shewanella sp. (strain MR-7): epd (Q0HRM3; by sequence model)
- Shewanella sp. (strain W3-18-1): epd (A1RN69; by sequence model)
- Shigella boydii serotype 18 (strain CDC 3083-94 / BS512): epd (B2U0U3; by sequence model)
- Shigella boydii serotype 4 (strain Sb227): epd (Q31WI6; by sequence model)
- Shigella dysenteriae serotype 1 (strain Sd197): epd (Q32BY7; by sequence model)
- Shigella flexneri: epd (P0A9B9; by sequence model)
- Shigella flexneri serotype 5b (strain 8401): epd (Q0T0X3; by sequence model)
- Shigella sonnei (strain Ss046): epd (Q3YXU5; by sequence model)
- Tolumonas auensis (strain DSM 9187 / NBRC 110442 / TA 4): epd (C4L9J3; by sequence model)
- Vibrio campbellii (strain ATCC BAA-1116): epd (A7MTQ2; by sequence model)
- Vibrio cholerae serotype O1 (strain ATCC 39315 / El Tor Inaba N16961): epd (P0C6C2; by sequence model)
- Vibrio parahaemolyticus serotype O3:K6 (strain RIMD 2210633): epd (Q87LL0; by sequence model)
- Vibrio vulnificus (strain CMCP6): epd (Q8DCA1; by sequence model)
- Vibrio vulnificus (strain YJ016): epd (Q7MHL0; by sequence model)
- Yersinia enterocolitica serotype O:8 / biotype 1B (strain NCTC 13174 / 8081): epd (A1JPR1; by sequence model)
- Yersinia pestis: epd (Q7CGS4; by sequence model)
- Yersinia pestis bv. Antiqua (strain Antiqua): epd (Q1CB62; by sequence model)
- Yersinia pestis bv. Antiqua (strain Nepal516): epd (Q1CEY2; by sequence model)
- Yersinia pseudotuberculosis serotype I (strain IP32953): epd (Q666Q0; by sequence model)

Literature: PMID:9696782, PMID:9182530, PMID:7751290

Enzyme classification: EC 1.2.1.72, erythrose-4-phosphate dehydrogenase
Gene Ontology function: GO:0048001 erythrose-4-phosphate dehydrogenase (NAD+) activity
Cross-references: EcoCyc ERYTH4PDEHYDROG-RXN; MetaCyc ERYTH4PDEHYDROG-RXN; KEGG R01825
Rhea entry RHEA:12056.
